PM components (inorganic and organics, mostly metals and PAHs, respectively) induce oxidative stress and inflammation
Particulate Matter Toxicity Is Nrf2 and Mitochondria Dependent: The Roles of Metals and Polycyclic Aromatic Hydrocarbons. Michal Pardo, et al. Chem Res Toxicol. 2020 May 18;33(5):1110-1120. PMC7304922, F2

PM components (inorganic and organics, mostly metals and PAHs, respectively) induce oxidative stress and inflammation. Exposure to PM enhances ROS formation and alters mitochondrial function, which may lead to inflammation. The disturbance of redox homeostasis alters the activation of redox-sensitive signaling pathways such as Nrf2. Additionally, PAHs activate the AhR pathway, contributing further to the physio-pathological inflammatory effects of PM.
